Curated chemical-gene interactions, Comparative Toxicogenomics Database
Organism: Gallus gallus

The compound results in increased expression of mRNA:
- ACSL5, ALAS1, APOA2, CIDEC, CYP1A1, CYP3A7, LBFABP, MT4, SLCO1A2, VTG1 (PMID 25470364)
- AVD, CHRNA4, CPEB1, FAM46C, STAR, SYNPR, VPS29, ZAR1L (PMID 34147626)
- CYP7B1, DIO1, HSP90AB1, SULT1B1, UGT1A9 (PMID 26606162)
- APOV1, FGF19, SCD, TXN (PMID 38615298)
- CYP1A4 (PMID 26894911)

The compound results in decreased expression of mRNA:
- HSD3B1, IL16, THRSP (PMID 25470364)
- SALL4, SYPL1 (PMID 34147626)
- ABCB11 (PMID 38615298)

The compound affects the expression of mRNA:
- IGF1 (PMID 25470364)

Interactions in context:
- the compound binds to and results in increased activity of AR protein (PMID 33049310)
- the compound binds to and results in increased activity of ESR1 protein (PMID 33049310)

Effects on cell and tissue processes:
- the compound results in increased negative regulation of ovarian follicle development, in Ovarian Follicle (PMID 34147626)
- the compound results in increased positive regulation of cellular extravasation, in Ovary, Plasma Cells (PMID 34147626)
- the compound results in increased positive regulation of cellular extravasation, in Ovary, Lymphocytes (PMID 34147626)
- the compound results in increased positive regulation of organ growth, in Ovary (PMID 34147626)

Compound: bisphenol S (MeSH C543008)
